Regulated entity: PRNP
Type: protein
Organism: Homo sapiens
Identifier: F7VJQ1
Protein name: Alternative prion protein

Curated causal relations that act on it:
1. ER stress (stimulus) up-regulates PRNP (indirect).
  Evidence (PMID 21478263; Homo sapiens, HEK-293 cell): ER stress specifically increases the synthesis of AltPrP from PrP cDNA.
2. CDK5 (Cyclin-dependent kinase 5) up-regulates the quantity of PRNP by phosphorylation.
  Evidence (PMID 19587281; Homo sapiens): Cdk5 phosphorylated PrP induces the aggregation of non phosphorylated PrP. Together, these results indicate that S43 is a major Cdk5 phosphorylation site in PrP.